# Bile acid-CoA:amino acid N-acyltransferase (gene BAAT, UniProt Q14032, HMDBP00549, locus 9q22.3); also called BACAT, BAT, Glycine N-choloyltransferase, Long-chain fatty-acyl-CoA hydrolase

Organism: Homo sapiens
Type: enzyme
EC: 2.3.1.65, 3.1.2.27, 3.1.2.2
Location: Cytoplasm
General function: Involved in thiolester hydrolase activity
Specific function: Involved in bile acid metabolism. In liver hepatocytes catalyzes the second step in the conjugation of C24 bile acids (choloneates) to glycine and taurine before excretion into bile canaliculi. The major components of bile are cholic acid and chenodeoxycholic acid. In a first step the bile acids are converted to an acyl-CoA thioester, either in peroxisomes (primary bile acids deriving from the cholesterol pathway), or cytoplasmic at the endoplasmic reticulum (secondary bile acids). May catalyze the conjugation of primary or secondary bile acids, or both. The conjugation increases the detergent properties of bile acids in the intestine, which facilitates lipid and fat-soluble vitamin absorption. In turn, bile acids are deconjugated by bacteria in the intestine and are recycled back to the liver for reconjugation (secondary bile acids). May also act as an acyl-CoA thioesterase that regulates intracellular levels of free fatty acids. In vitro, catalyzes the hydrolysis of long- and very long-chain saturated acyl-CoAs to the free fatty acid and coenzyme A (CoASH), and conjugates glycine to these acyl-CoAs.
Domains: BAAT_C (PF08840), Bile_Hydr_Trans (PF04775)

## Reactions
reaction R03718 (experimental data)
reaction R03720 (experimental data)
reaction R08744 (experimental data)
reaction R08745 (experimental data)

## Pathways
27-Hydroxylase Deficiency (SMP00720); Bile secretion (map04976); Biosynthesis of unsaturated fatty acids (map01040); Cerebrotendinous Xanthomatosis (CTX) (SMP00315); Congenital Bile Acid Synthesis Defect Type II (SMP00314); Congenital Bile Acid Synthesis Defect Type III (SMP00318); Familial Hypercholanemia (FHCA) (SMP00317); Peroxisome (map04146); Primary bile acid biosynthesis (map00120); Primary bile acid biosynthesis (map00120); Taurine and hypotaurine metabolism (map00430); Zellweger Syndrome (SMP00316)

## Associated metabolites
Choloyl-CoA; Taurine; Taurocholic acid; Glycocholic acid; Glycine (PMID 17379925, 17416343, 17256745, 16931649); Chenodeoxyglycocholoyl-CoA; 3alpha,7alpha-Dihydroxycoprostanic acid; Oleic acid; Palmitic acid; Linoleic acid; Stearic acid; Arachidonic acid; Linoleoyl-CoA; Stearoyl-CoA; Oleoyl-CoA; Palmityl-CoA; alpha-Linolenic acid; Coenzyme A; Eicosapentaenoic acid; Water; Arachidic acid; Dihomo-gamma-linolenic acid; gamma-Linolenic acid; Eicosanoyl-CoA; Alpha-Linolenoyl-CoA; Gamma-linolenoyl-CoA; Arachidonyl-CoA; Chenodeoxyglycocholic acid; Heptadecanoyl CoA; Acetyl-CoA; Propionyl-CoA; Butyryl-CoA; Pentanoyl-CoA; Heptanoyl-CoA; Octanoyl-CoA; Nonanoyl-CoA; Decanoyl-CoA (n-C10:0CoA); Undecanoyl-CoA; Lauroyl-CoA; Tetracosanoyl-CoA; Crotonoyl-CoA; Glutaconyl-CoA; trans-2-Hexenoyl-CoA; (2E)-Octenoyl-CoA; (2E)-Decenoyl-CoA; (2E)-Tetradecenoyl-CoA; 3Z-dodecenoyl-CoA; (2E)-Dodecenoyl-CoA; Isobutyryl-CoA; 2-Methylhexanoyl-CoA; Isovaleryl-CoA; Pristanoyl-CoA; 2-Methylbutyryl-CoA; Acrylyl-CoA; (2E)-Hexadecenoyl-CoA; trans-Octadec-2-enoyl-CoA; Hexanoyl-CoA; Chenodeoxycholoyl-CoA; Chenodeoxycholic acid glycine conjugate; Taurochenodesoxycholic acid; Bile acid

## Gene Ontology
Biological process: taurine metabolic process; bile acid biosynthetic process; fatty acid metabolic process; liver development; acyl-CoA metabolic process; bile acid and bile salt transport; glycine metabolic process; bile acid conjugation; organ regeneration
Cellular component: peroxisomal matrix; cytosol
Function: hydrolase activity, acting on ester bonds; palmitoyl-coa hydrolase activity; acyl-coa thioesterase activity; thiolester hydrolase activity; catalytic activity; hydrolase activity; coa hydrolase activity
Molecular function: carboxylesterase activity; very long chain acyl-CoA hydrolase activity; N-acyltransferase activity; glycine N-choloyltransferase activity; medium-chain acyl-CoA hydrolase activity; palmitoyl-CoA hydrolase activity
Process: acyl-coa metabolic process; metabolic process; primary metabolic process; cellular metabolic process; coenzyme metabolic process; lipid metabolic process; cofactor metabolic process

## References
PMID 15489334, PMID 15164053, PMID 8034703, PMID 2037576, PMID 12239217, PMID 12810727, PMID 12704386